Phosphatidate cytidylyltransferase, mitochondrial (gene TAMM41, UniProt Q96BW9, HMDBP12720); also called CDP-diacylglycerol synthase, Mitochondrial translocator assembly and maintenance protein 41 homolog, CDP-DAG synthase, TAM41

Organism: Homo sapiens
EC: 2.7.7.41
Specific function: Catalyzes the conversion of phosphatidic acid (PA) to CDP-diacylglycerol (CDP-DAG), an essential intermediate in the synthesis of phosphatidylglycerol, cardiolipin and phosphatidylinositol.
Domains: Tam41_Mmp37 (PF09139)

Associated metabolites
CDP-1

Pathways
CDP-diacylglycerol biosynthesis

Gene Ontology
Biological process: cardiolipin biosynthetic process; CDP-diacylglycerol biosynthetic process
Cellular component: mitochondrial inner membrane; extrinsic component of mitochondrial inner membrane; extrinsic to membrane
Molecular function: phosphatidate cytidylyltransferase activity

References
PMID 14702039, PMID 15489334, PMID 16641997, PMID 25944712, PMID 22223895